1,3,5-Trimethoxybenzene (JAN)
KEGG drug D01792

## Properties
- Formula: C9H12O3
- Exact mass: 168.0786
- Mol weight: 168.1898

## Efficacy
- Pharmaceutic aid

## Cross-references
- CAS: 621-23-8
- PubChem: 7848854
- ChEBI: 31038
- LigandBox: D01792
- NIKKAJI: J6.831D
